# hsa-miR-2115-5p

Organism: Homo sapiens
Source: DIANA-TarBase

Experimentally supported targets (67):
ADNP2, ALCAM, APLP1, APP, ATRX, AZIN1, BANF1, C5orf63, CCDC181, CFLAR, CHD1, CIMIP5, CNIH1, COG5, COL7A1, DARS1, DCP1A, DDX10, DNAJC12, EAPP, EEIG1, EPAS1, GOLGA4, GTF2E2, HEATR5B,
HIVEP2, HNRNPA0, HOOK1, INSIG1, IQCN, KIF5A, KLHL5, KMT2C, MGMT, MKNK2, NBEA, NUP133, NUP214, PCLO, PDLIM5, PDS5A, PEG3, PGM3, PIK3C3, PRRC2C, PTTG1IP, RAB11A, RAB3IP, RASGEF1B, REL,
RHOBTB3, RIMS2, RPL32, SCG3, SF3B1, SFT2D2, SLFN5, SMAD5, SMPD1, SYNJ2, TBPL1, TOB1, TSPYL2, VPS13C, VWF, ZNF704, ZSWIM6
